A KEGG ortholog group

Pathways:
- Neuroactive ligand-receptor interaction (map04080)
- Hormone signaling (map04081)
- map04900 (map04900)

Functional classification:
- KEGG Orthology (KO) > Brite Hierarchies > Protein families: signaling and cellular processes > Cytokines and neuropeptides
- Cytokines and neuropeptides > Neuropeptides > GPCR binding

The ortholog described above: thyrotropin-releasing hormone
KEGG ortholog K05253
Symbol: TRH

Genes in model organisms:
- Homo sapiens (human): TRH
- Mus musculus (house mouse): Trh
- Rattus norvegicus (rat): Trh
- Danio rerio (zebrafish): trh

References:
- Yamada M et al. Cloning and structure of human genomic DNA and hypothalamic cDNA encoding human prepro thyrotropin-releasing hormone. Mol Endocrinol 4:551-6 (1990) PMID:2126343
- Gaspar E et al. Thyrotropin releasing hormone (TRH): a new player in human hair-growth control. FASEB J 24:393-403 (2010) doi:10.1096/fj.08-126417
